Reaction: cocaine(1+) (CHEBI:60056) + water (CHEBI:15377) => benzoate (CHEBI:16150) + ecgoninium methyl ester(1+) (CHEBI:59908) + hydron (CHEBI:15378)

Mechanism proposal 1 (rating 3 of 3): CocE is a serine hydrolase employing a chymotrypsin-like Ser-His-Asp catalytic triad and mechanism; the residues are Ser 117, His 287 and Asp 259. The oxyanion hole is formed by Tyr 44 and Tyr 118 main chain. The mechanism occurs as follows: Asp 259 hydrogen bonds to His 287, increasing His 287 pKa. His 287 can then activate Ser 117 as a nucleophile by deprotonation. Trp 166 hydrogen bonds to Tyr 44, increasing Tyr 44 pKa. Tyr 44 can then activate the substrate ester bond as an electrophile, along with the main chain amide of Tyr 117 and the helix dipole. Ser 117 attacks the carbon of the substrate benzoyl ester. A tetrahedral transition state is formed. Tyr 44 and Tyr 117 stabilise the charge on this transition state. The transition state collapses, acylating Ser 117 with a benzoyl group. The hydroxyl leaving group is presumably protonated by the proton belonging to Ser 117. Deacylation of the acyl-enzyme is by hydrolysis, the catalytic residues playing the same roles as they did in the acylation steps.
Step 1. 
References: (PMID:11742345); (PMID:12369817); (PMID:17131989); (PMID:16011362)

Catalytic residues:
- Ser117 (Ser117 in PDB 1ju3 chain A, CATH 3.40.50.1820): covalent catalysis, proton shuttle (general acid/base)
- Trp166 (Trp166 in PDB 1ju3 chain A, CATH 1.10.3020.10): activator
- Asp259 (Asp259 in PDB 1ju3 chain A, CATH 3.40.50.1820): activator, electrostatic stabiliser
- His287 (His287 in PDB 1ju3 chain A, CATH 3.40.50.1820): proton shuttle (general acid/base)
- Tyr44 (Tyr44 in PDB 1ju3 chain A, CATH 3.40.50.1820): transition state stabiliser
- Ser117 (Ser117 in PDB 1ju3 chain A, CATH 3.40.50.1820), main-N: electrostatic stabiliser
- Tyr118 (Tyr118 in PDB 1ju3 chain A, CATH 3.40.50.1820), main-N: electrostatic stabiliser

The enzyme is cocaine esterase (EC 3.1.1.84), M-CSA entry 465. Reference protein: cocE (Q9L9D7) of Rhodococcus sp. (strain MB1 Bresler).
Cocaine esterase (CocE) is from a Rhodococcus strain that lives in the soil of the cocaine producing plant Erythroxylum coca, which is able to use cocaine as its sole carbon and nitrogen source for growth. CocE hydrolyses cocaine to benzoate and ecgonine methyl ester. Also efficiently hydrolyses cocaethylene, a more potent cocaine metabolite that has been observed in patients who concurrently abuse cocaine and alcohol. Is able to prevent cocaine-induced convulsions and lethality in rat. Hence, CocE is of interest as a cocaine antagonist in acute overdose cases. CocE belongs to the alpha/beta hydrolase fold superfamily, specifically the CocE/Serine esterase Family. The amino acid sequence of cocaine esterase has a region of similarity with the active serine consensus of X-prolyl dipeptidyl aminopeptidases, suggesting that the cocaine esterase is a serine esterase.
